Organism: Escherichia fergusonii (strain ATCC 35469 / DSM 13698 / CCUG 18766 / IAM 14443 / JCM 21226 / LMG 7866 / NBRC 102419 / NCTC 12128 / CDC 0568-73)

Member: o-succinylbenzoate synthase, gene menC (EFER_0907), UniProt B7LM69, EC 4.2.1.113
  (1R,6R)-6-hydroxy-2-succinyl-cyclohexa-2,4-diene-1-carboxylate = 2-succinylbenzoate + H2O [RHEA:10196]
  Cofactors: a divalent metal cation
  Function: Converts 2-succinyl-6-hydroxy-2,4-cyclohexadiene-1-carboxylate (SHCHC) to 2-succinylbenzoate (OSB).
  Evidence for the pathway: by sequence model
Member: 2-succinyl-5-enolpyruvyl-6-hydroxy-3-cyclohexene-1-carboxylate synthase, gene menD (EFER_0904), UniProt B7LM66, EC 2.2.1.9
  isochorismate + 2-oxoglutarate + H(+) = 5-enolpyruvoyl-6-hydroxy-2-succinyl-cyclohex-3-ene-1-carboxylate + CO2 [RHEA:25593]
  Cofactors: Mg(2+), Mn(2+), thiamine diphosphate
  Function: Catalyzes the thiamine diphosphate-dependent decarboxylation of 2-oxoglutarate and the subsequent addition of the resulting succinic semialdehyde-thiamine pyrophosphate anion to isochorismate to yield 2-succinyl-5-enolpyruvyl-6-hydroxy-3-cyclohexene-1-carboxylate (SEPHCHC).
  Evidence for the pathway: by sequence model
Member: 2-succinyl-6-hydroxy-2,4-cyclohexadiene-1-carboxylate synthase, gene menH (EFER_0905), UniProt B7LM67, EC 4.2.99.20
  5-enolpyruvoyl-6-hydroxy-2-succinyl-cyclohex-3-ene-1-carboxylate = (1R,6R)-6-hydroxy-2-succinyl-cyclohexa-2,4-diene-1-carboxylate + pyruvate [RHEA:25597]
  Function: Catalyzes a proton abstraction reaction that results in 2,5-elimination of pyruvate from 2-succinyl-5-enolpyruvyl-6-hydroxy-3-cyclohexene-1-carboxylate (SEPHCHC) and the formation of 2-succinyl-6-hydroxy-2,4-cyclohexadiene-1-carboxylate (SHCHC).
  Evidence for the pathway: by sequence model

Sub-pathway: menaquinol from 1,4-dihydroxy-2-naphthoate
Step 2 of 2: Ubiquinone/menaquinone biosynthesis C-methyltransferase UbiE, gene ubiE (EFER_3647), UniProt B7LU01, EC 2.1.1.163, 2.1.1.201
  a 2-demethylmenaquinol + S-adenosyl-L-methionine = a menaquinol + S-adenosyl-L-homocysteine + H(+) [RHEA:42640]
  a 2-methoxy-6-(all-trans-polyprenyl)benzene-1,4-diol + S-adenosyl-L-methionine = a 5-methoxy-2-methyl-3-(all-trans-polyprenyl)benzene-1,4-diol + S-adenosyl-L-homocysteine + H(+) [RHEA:28286]
  Function: Methyltransferase required for the conversion of demethylmenaquinol (DMKH2) to menaquinol (MKH2) and the conversion of 2-polyprenyl-6-methoxy-1,4-benzoquinol (DDMQH2) to 2-polyprenyl-3-methyl-6-methoxy-1,4-benzoquinol (DMQH2).
  Evidence for the pathway: by sequence model

Pathway: menaquinone biosynthesis (quinol/quinone metabolism) in Escherichia fergusonii (strain ATCC 35469 / DSM 13698 / CCUG 18766 / IAM 14443 / JCM 21226 / LMG 7866 / NBRC 102419 / NCTC 12128 / CDC 0568-73).
